Organism: Homo sapiens
Source: CORUM
Cell line: Huh-7 hepatoma cells
Purification: coimmunoprecipitation
Reference: PMID 9632636

Subunits (2):
- GHR (growth hormone receptor): Growth hormone receptor
- GRB10 (growth factor receptor bound protein 10): Growth factor receptor-bound protein 10

Complex: GHR-GRB10 complex, growth hormone-stimulated
Grb10 and GHR associate under growth hormone (GH) stimulation (PMID: 9632636). The growth hormone receptor GHR is post-translationally cleaved to produce soluble growth hormone-binding protein GHBP. The protein in this complex is GHR.
Functions: cytokine-mediated signaling pathway; growth hormone receptor signaling pathway
